7-deoxycylindrospermopsin,2-oxoglutarate:oxygen oxidoreductase (7-hydroxylating)
KEGG reaction R12510

[Equation]
7-Deoxycylindrospermopsin + 2-Oxoglutarate + Oxygen <=> 7-epi-Cylindrospermopsin + Succinate + CO2

[Compounds]
  Oxygen (C00007, O2)
  CO2 (C00011, CO2)
  2-Oxoglutarate (C00026, C5H6O5)
  Succinate (C00042, C4H6O4)
  7-Deoxycylindrospermopsin (C22221, C15H21N5O6S)
  7-epi-Cylindrospermopsin (C22222)

[Substrate-product pairs]
  7-Deoxycylindrospermopsin / 7-epi-Cylindrospermopsin (RC03550)

[Enzymes]
  7-deoxycylindrospermopsin hydroxylase (EC 1.14.11.70)

[Cross-references]
  RHEA: 61615
